MNXR164309: reaction in the MetaNetX namespace

Reaction: UDP + H(+) + a 3-O-[beta-GlcA-(1->3)-alpha-Xyl-(1->3)-beta-GlcA(1->4)-beta-Xyl-(1->4)-(Rbo5P)2-3-betaGalNAc-(1->3)-betaGlucNAc-(1->4)-(P6)-O-alphaMan]-Ser/Thr-[protein] = UDP-alpha-D-glucuronate + a 3-O-[alpha-Xyl-(1->3)-beta-GlcA(1->4)-beta-Xyl-(1->4)-(Rbo5P)2-3-betaGalNAc-(1->3)-betaGlucNAc-(1->4)-(P6)-O-alphaMan]-Ser/Thr-[protein]
Mass and charge balanced.
EC numbers: 2.4.1

The same reaction in each source database:
- MetaCyc RXN-19405: UDP-alpha-D-glucuronate + a 3-O-[alpha-Xyl-(1->3)-beta-GlcA(1->4)-beta-Xyl-(1->4)-(Rbo5P)2-3-betaGalNAc-(1->3)-betaGlucNAc-(1->4)-(P6)-O-alphaMan]-Ser/Thr-[protein] => UDP + a 3-O-[beta-GlcA-(1->3)-alpha-Xyl-(1->3)-beta-GlcA(1->4)-beta-Xyl-(1->4)-(Rbo5P)2-3-betaGalNAc-(1->3)-betaGlucNAc-(1->4)-(P6)-O-alphaMan]-Ser/Thr-[protein] + H+
